Pathway figure: Targeted inhibition of the CREB-CtIP axis enhances sensitivity to abiraterone when combined with radiotherapy
Paper: Targeted inhibition of the CREB1-CtIP axis enhances the efficacy of abiraterone combined with radiotherapy in prostate cancer. Xu Han, et al. Cell Death Dis. 2026 Dec;17(1). PMC13158305, F7
Possible Homo sapiens genes, matched automatically to the figure's text: CREB1, ATM, RBBP8

Caption: Both Abiraterone and ionizing radiation (IR) activate CREB1 phosphorylation through cAMP/PKA signaling axis, while IR additionally stimulates ATM kinase-mediated CREB1 phosphorylation via DNA damage response. Phosphorylated CREB1 (pCREB1) significantly enhances CtIP transcriptional activity. The resultant CtIP protein participates in homologous recombination (HR) repair pathway, thereby compromising radiosensitivity and enhancing prostate cancer cell survival. During prostate carcinogenesis, TET (Ten-Eleven Translocation) family enzymes catalyze active demethylation in the CtIP promoter region, establishing a hypomethylated chromatin state that facilitates pCREB1 binding accessibility
